Relations of Homo sapiens ALDH6A1 in Recon X, through Pathway Commons
The pairs below are inferred automatically from reactions and complexes. Any citations are for those, not for the pair itself.

ALDH6A1 catalyses a step that follows the step catalysed by ABAT [PMID 1527093, 6418146, 10947204, 11238307, 15304357]; ACAA2 [PMID 1527093, 4721607, 6418146, 7649996, 7775433, 7923814 and 11 more]; ACAT1 [PMID 676035, 1527093, 6418146, 10947204, 17371050, 20167786 and 1 more]; ACOT2 [PMID 1527093, 6418146, 9153233, 10092594, 10578051, 10817395 and 12 more]; ACOT7 [PMID 1527093, 6418146, 9153233, 10092594, 10578051, 10817395 and 7 more]; ACSL1 [PMID 1527093, 6418146, 9784915, 10479480, 10675551, 10947204 and 1 more]; ACSL3 [PMID 1527093, 6418146, 9784915, 10479480, 10675551, 10947204 and 1 more]; ACSL4 [PMID 1527093, 6418146, 9784915, 10479480, 10675551, 10947204 and 1 more]; ACSL5 [PMID 1527093, 6418146, 9784915, 10479480, 10675551, 10947204 and 1 more]; ADH1A [PMID 1527093, 6418146, 10947204]; ADH1B [PMID 1527093, 6418146, 10947204]; ADH1C [PMID 1527093, 6418146, 10947204]; ADH4 [PMID 1527093, 6418146, 10947204]; ADH5 [PMID 1527093, 6418146, 10947204]; ADH6 [PMID 1527093, 6418146, 10947204]; ADH7 [PMID 1527093, 6418146, 10947204]; ALAS1 [PMID 1527093, 1939222, 2095458, 2263504, 6418146, 10947204 and 1 more]; ALAS2 [PMID 1527093, 1939222, 2095458, 2263504, 6418146, 10947204 and 1 more]; BCKDHB [PMID 1527093, 2699399, 6418146, 9665099, 10947204]; CPT2 [PMID 1527093, 1528846, 6418146, 10947204]; CRAT [PMID 1527093, 3759988, 6418146, 10947204, 11257506, 12526798]; CS [PMID 1527093, 6418146, 6824331, 9792662, 9809442, 9933076 and 5 more]; DHCR24 [PMID 1527093, 6418146, 10947204, 13672942]; ECHS1 [PMID 1527093, 6418146, 8188708, 10947204, 11580916]; ENPP1 [PMID 1121274, 1527093, 1679347, 3194209, 6378901, 6418146 and 2 more].
ALDH6A1 catalyses a step that follows the step catalysed by ENTPD1 [PMID 1527093, 6418146, 7592562, 10947204, 11923312, 11994049 and 2 more]; ENTPD3 [PMID 1527093, 6418146, 7592562, 10947204, 11923312, 11994049 and 2 more]; ENTPD8 [PMID 1527093, 6418146, 7592562, 10947204, 11923312, 11994049 and 2 more]; GCAT [PMID 1527093, 2263504, 6418146, 10712613, 10947204]; GLYAT [PMID 657530, 931988, 1527093, 3705620, 3707752, 6418146 and 5 more]; HADHB [PMID 1527093, 6418146, 7649996, 7775433, 7923814, 9469587 and 10 more]; HIBADH [PMID 1527093, 7527207, 10947204, 13416257, 16466957]; HMGCS2 [PMID 1527093, 6418146, 7893153, 10947204, 11479731]; MCAT [PMID 1527093, 6418146, 10947204, 12882974]; MCCC1 [PMID 1527093, 6418146, 7059658, 10947204]; MCCC2 [PMID 1527093, 6418146, 7059658, 10947204]; NAGS [PMID 1527093, 6418146, 7126172, 8898873, 10947204, 12459178 and 2 more]; PANK1 [PMID 1121274, 1527093, 1679347, 3194209, 6378901, 6418146 and 2 more]; PANK2 [PMID 1121274, 1527093, 1679347, 3194209, 6378901, 6418146 and 2 more]; PANK3 [PMID 1121274, 1527093, 1679347, 3194209, 6378901, 6418146 and 2 more]; PANK4 [PMID 1121274, 1527093, 1679347, 3194209, 6378901, 6418146 and 2 more]; SCD [PMID 1527093, 6418146, 8076640, 9620315, 10947204]; SCD5 [PMID 1527093, 6418146, 8076640, 9620315, 10947204]; SCP2 [PMID 1527093, 6418146, 10706581, 10947204]; SDS [PMID 34392, 1527093, 6151837, 7696329, 10947204, 11322891 and 2 more]; SLC25A16 [PMID 1527093, 6418146, 10947204, 11158296, 14598172, 17242360 and 1 more]; SPR [PMID 1527093, 1735445, 1988962, 2355017, 6361812, 6418146 and 2 more]; SUCLA2 [PMID 1527093, 6418146, 9765290, 9765291, 10727444, 10947204 and 5 more]; SUCLG1 [PMID 1527093, 6418146, 9765290, 9765291, 10727444, 10947204 and 6 more]; SUCLG2 [PMID 1527093, 6418146, 9765290, 9765291, 10727444, 10947204 and 5 more].
ALDH6A1 catalyses a step that follows the step catalysed by TUBA8 [PMID 1527093, 6418146, 8188708, 10947204, 11580916].
ALDH6A1 catalyses a step that precedes the step catalysed by ACAA1 [PMID 1527093, 3597357, 4062874, 10502673, 10947204]; ACAA2 [PMID 1527093, 3597357, 4062874, 6418146, 7649996, 7775433 and 12 more]; ACACB [PMID 1527093, 6418146, 10677481, 10947204, 20952656]; ACAD10 [PMID 1527093, 2565344, 3035565, 7698750, 8276399, 10947204 and 3 more]; ACAD11 [PMID 1527093, 2565344, 3035565, 7698750, 8276399, 10947204 and 3 more]; ACAD8 [PMID 1527093, 2565344, 3035565, 7698750, 8276399, 10947204 and 3 more]; ACAD9 [PMID 1527093, 2565344, 3035565, 7698750, 8276399, 10947204 and 3 more]; ACADM [PMID 1527093, 2565344, 3035565, 7698750, 8276399, 10947204 and 3 more]; ACADS [PMID 1527093, 2565344, 3035565, 7698750, 8276399, 10947204 and 3 more]; ACADSB [PMID 1527093, 2565344, 3035565, 7698750, 8276399, 10947204 and 3 more]; ACAT1 [PMID 676035, 1527093, 6418146, 10947204, 17371050]; ACOT2 [PMID 1527093, 10947204, 11013297]; ACOT7 [PMID 1527093, 10947204, 11013297]; ADH1A [PMID 1527093, 6418146, 10947204]; ADH1B [PMID 1527093, 6418146, 10947204]; ADH1C [PMID 1527093, 6418146, 10947204]; ADH4 [PMID 1527093, 6418146, 10947204]; ADH5 [PMID 1527093, 6418146, 10947204]; ADH6 [PMID 1527093, 6418146, 10947204]; ADH7 [PMID 1527093, 6418146, 10947204]; CRAT [PMID 1527093, 3759988, 6418146, 10947204, 11257506, 12526798]; CS [PMID 1527093, 6418146, 9933076, 10947204, 16006620]; ENPP1 [PMID 1121274, 1527093, 1679347, 3194209, 6378901, 6418146 and 2 more]; GCAT [PMID 1527093, 6418146, 10712613, 10947204]; HADHB [PMID 1527093, 3597357, 4062874, 6418146, 7649996, 7775433 and 12 more].
ALDH6A1 catalyses a step that precedes the step catalysed by HMGCS2 [PMID 1527093, 6418146, 7893153, 10947204]; LDHA [PMID 2296157, 6487654, 9927705, 15987839]; MYO5B [PMID 1527093, 3597357, 4062874, 10502673, 10947204]; NAGS [PMID 1527093, 6418146, 7126172, 8898873, 10947204, 12459178 and 1 more]; PANK1 [PMID 1121274, 1527093, 1679347, 3194209, 6378901, 6418146 and 2 more]; PANK2 [PMID 1121274, 1527093, 1679347, 3194209, 6378901, 6418146 and 2 more]; PANK3 [PMID 1121274, 1527093, 1679347, 3194209, 6378901, 6418146 and 2 more]; PANK4 [PMID 1121274, 1527093, 1679347, 3194209, 6378901, 6418146 and 2 more]; PCCA [PMID 1527093, 3460076, 6765947, 8188292, 8434582, 10947204 and 2 more]; PCCB [PMID 1527093, 3460076, 6765947, 8188292, 8434582, 10947204 and 2 more]; SCP2 [PMID 1527093, 10706581, 10947204]; SDS [PMID 34392, 1527093, 6151837, 6418146, 7696329, 10947204 and 3 more].
ALDH6A1 controls consumption of (R)-lactaldehyde [PMID 2296157, 6487654, 15987839]; (S)-lactaldehyde [PMID 2296157, 6487654, 15987839]; 2-methyl-3-oxopropanoate [PMID 1527093, 10947204]; 3-oxopropanoate [PMID 1527093, 6418146, 10947204]; coenzyme A(4-) [PMID 1527093, 6418146, 10947204]; glycolaldehyde [PMID 9038835, 11434452].
ALDH6A1 controls production of (R)-lactate [PMID 2296157, 6487654, 15987839]; (S)-lactate [PMID 2296157, 6487654, 15987839]; acetyl-CoA(4-) [PMID 1527093, 6418146, 10947204]; glycolate [PMID 9038835, 11434452]; propionyl-CoA(4-) [PMID 1527093, 10947204].